Organism: Rattus norvegicus (Rat)

Sub-pathway: acetate from ethanol
Step 2 of 2: Aldehyde dehydrogenase, cytosolic 1, gene Aldh1a7, UniProt P13601, EC 1.2.1.3
  an aldehyde + NAD(+) + H2O => a carboxylate + NADH + 2 H(+) [RHEA:16185] PMID:10998257
  Location: Cytoplasm
  Evidence for the pathway: curator inference (PMID:10998257)
Step 2 of 2: Aldehyde dehydrogenase family 1 member B1, mitochondrial, gene Aldh1b1, UniProt Q66HF8, EC 1.2.1.28, 1.2.1.3, 1.2.1.36, 1.7.1.-
  an aldehyde + NAD(+) + H2O => a carboxylate + NADH + 2 H(+) [RHEA:16185]
  acetaldehyde + NAD(+) + H2O => acetate + NADH + 2 H(+) [RHEA:25294]
  propanal + NAD(+) + H2O => propanoate + NADH + 2 H(+) [RHEA:67256]
  hexanal + NAD(+) + H2O => hexanoate + NADH + 2 H(+) [RHEA:67276]
  nonanal + NAD(+) + H2O => nonanoate + NADH + 2 H(+) [RHEA:69759]
  benzaldehyde + NAD(+) + H2O => benzoate + NADH + 2 H(+) [RHEA:11840]
  (E)-4-hydroxynon-2-enal + NAD(+) + H2O => (E)-4-hydroxynon-2-enoate + NADH + 2 H(+) [RHEA:67248]
  malonaldehyde + NAD(+) + H2O => 3-oxopropanoate + NADH + 2 H(+) [RHEA:67252]
  all-trans-retinal + NAD(+) + H2O = all-trans-retinoate + NADH + 2 H(+) [RHEA:42080]
  nitroglycerin + NADH => 1,2-dinitroglycerol + nitrite + NAD(+) [RHEA:80159]
  nitroglycerin + NADH => 1,3-dinitroglycerol + nitrite + NAD(+) [RHEA:80155]
  Location: Mitochondrion matrix
  Evidence for the pathway: by similarity
Step 2 of 2: Aldehyde dehydrogenase, mitochondrial, gene Aldh2, UniProt P11884, EC 1.2.1.19, 1.2.1.24, 1.2.1.3, 1.2.1.36, 1.2.1.46, 1.7.1.-
  an aldehyde + NAD(+) + H2O => a carboxylate + NADH + 2 H(+) [RHEA:16185] PMID:1898068
  propanal + NAD(+) + H2O => propanoate + NADH + 2 H(+) [RHEA:67256] PMID:1898068
  acetaldehyde + NAD(+) + H2O => acetate + NADH + 2 H(+) [RHEA:25294]
  3,4-dihydroxyphenylacetaldehyde + NAD(+) + H2O => 3,4-dihydroxyphenylacetate + NADH + 2 H(+) [RHEA:69080]
  4-aminobutanal + NAD(+) + H2O => 4-aminobutanoate + NADH + 2 H(+) [RHEA:19105]
  formaldehyde + NAD(+) + H2O => formate + NADH + 2 H(+) [RHEA:16425]
  acrolein + NAD(+) + H2O => acrylate + NADH + 2 H(+) [RHEA:69084]
  (E)-4-hydroxynon-2-enal + NAD(+) + H2O => (E)-4-hydroxynon-2-enoate + NADH + 2 H(+) [RHEA:67248]
  all-trans-retinal + NAD(+) + H2O => all-trans-retinoate + NADH + 2 H(+) [RHEA:42080]
  succinate semialdehyde + NAD(+) + H2O => succinate + NADH + 2 H(+) [RHEA:13217]
  malonaldehyde + NAD(+) + H2O => 3-oxopropanoate + NADH + 2 H(+) [RHEA:67252]
  (2E)-but-2-enal + NAD(+) + H2O => (2E)-2-butenoate + NADH + 2 H(+) [RHEA:87183]
  nitroglycerin + NADH => 1,2-dinitroglycerol + nitrite + NAD(+) [RHEA:80159]
  nitroglycerin + NADH => 1,3-dinitroglycerol + nitrite + NAD(+) [RHEA:80155]
  Location: Mitochondrion
  Function: Mitochondrial aldehyde dehydrogenase with broad substrate specificity which participates in the detoxification of ethanol-derived acetaldehyde and endogenous aldehydes, including those arising from lipid peroxidation (PubMed:1898068). The reaction mechanism involves a nucleophilic attack on the aldehyde substrate, resulting in formation of a thiohemiacetal intermediate. Subsequent hydride transfer to NAD+, yields a thioester intermediate which is hydrolyzed to the carboxylic acid product through activation of a water molecule by the catalytic glutamate. In vivo, ALDH2 is required for the clearance of formaldehyde, a cytotoxic and carcinogenic endogenous metabolite that induces DNA damage. It also catalyzes the oxidation of 3,4-dihydroxyphenylacetaldehyde (DOPAL), a reactive intermediate of dopamine catabolism, to 3,4-dihydroxyphenylacetate (DOPAC) (By similarity). ALDH2 may also catalyze the oxidation of 4-aminobutanal (gamma-aminobutyraldehyde) to 4-aminobutanoate (GABA), representing an alternative route for GABA biosynthesis from polyamine catabolism (By similarity). In vitro, ALDH2 catalyzes the oxidation of acrolein, malondialdehyde, and 4-hydroxynonenal (4-HNE). It also exhibits esterase activity that is enhanced by NAD+ but does not require it, although the physiological relevance of this activity remains unclear (By similarity).
  Function: Also denitrates nitroglycerin, generating nitric oxide (NO) by a mechanism that remains incompletely understood.
  Evidence for the pathway: curator inference (PMID:1898068)
Step 2 of 2: Aldehyde dehydrogenase family 3 member B1, gene Aldh3b1, UniProt Q5XI42, EC 1.2.1.28, 1.2.1.5, 1.2.1.7, 1.2.1.48
  an aldehyde + NAD(+) + H2O => a carboxylate + NADH + 2 H(+) [RHEA:16185]
  a long-chain fatty aldehyde + NAD(+) + H2O => a long-chain fatty acid + NADH + 2 H(+) [RHEA:10652]
  a medium-chain fatty aldehyde + NAD(+) + H2O => a medium-chain fatty acid + NADH + 2 H(+) [RHEA:69763]
  octanal + NAD(+) + H2O => octanoate + NADH + 2 H(+) [RHEA:44100]
  nonanal + NAD(+) + H2O => nonanoate + NADH + 2 H(+) [RHEA:69759]
  hexadecanal + NAD(+) + H2O => hexadecanoate + NADH + 2 H(+) [RHEA:33739]
  (2E)-octenal + NAD(+) + H2O => (2E)-octenoate + NADH + 2 H(+) [RHEA:59920]
  (E)-non-2-enal + NAD(+) + H2O => (E)-non-2-enoate + NADH + 2 H(+) [RHEA:69767]
  (E)-4-hydroxynon-2-enal + NAD(+) + H2O => (E)-4-hydroxynon-2-enoate + NADH + 2 H(+) [RHEA:67248]
  (2E)-hexadecenal + NAD(+) + H2O => (E)-hexadec-2-enoate + NADH + 2 H(+) [RHEA:36135]
  benzaldehyde + NAD(+) + H2O => benzoate + NADH + 2 H(+) [RHEA:11840]
  an aldehyde + NADP(+) + H2O => a carboxylate + NADPH + 2 H(+) [RHEA:11888]
  a medium-chain fatty aldehyde + NADP(+) + H2O => a medium-chain fatty acid + NADPH + 2 H(+) [RHEA:80815]
  hexanal + NADP(+) + H2O => hexanoate + NADPH + 2 H(+) [RHEA:59908]
  octanal + NADP(+) + H2O => octanoate + NADPH + 2 H(+) [RHEA:59904]
  nonanal + NADP(+) + H2O => nonanoate + NADPH + 2 H(+) [RHEA:80819]
  (2E)-octenal + NADP(+) + H2O => (2E)-octenoate + NADPH + 2 H(+) [RHEA:59916]
  (E)-non-2-enal + NADP(+) + H2O => (E)-non-2-enoate + NADPH + 2 H(+) [RHEA:60692]
  (E)-4-hydroxynon-2-enal + NADP(+) + H2O => (E)-4-hydroxynon-2-enoate + NADPH + 2 H(+) [RHEA:59912]
  benzaldehyde + NADP(+) + H2O => benzoate + NADPH + 2 H(+) [RHEA:21660]
  Location: Cell membrane; Lipid-anchor
  Function: Oxidizes medium and long chain saturated and unsaturated fatty aldehydes generated in the plasma membrane into non-toxic fatty acids. May have a protective role against the cytotoxicity induced by lipid peroxidation. Short-chain fatty aldehydes are not good substrates. Can use both NADP(+) and NAD(+) as electron acceptor in vitro, however in vivo preference will depend on their tissue levels. Low activity towards acetaldehyde and 3,4-dihydroxyphenylacetaldehyde. Able to metabolize aromatic aldehydes such as benzaldehyde to their acid form.

Pathway: ethanol degradation (alcohol metabolism) in Rattus norvegicus (Rat).
